# cytochrome P450 family 1 subfamily D
KEGG ortholog K17813
Symbol: CYP1D

Functional classification:
KEGG Orthology (KO) > Brite Hierarchies > Protein families: metabolism > Cytochrome P450
Cytochrome P450 > Cytochrome P450, animal type > CYP1 family

Genes in model organisms:
Danio rerio (zebrafish): cyp1d1

References:
Kawai YK et al. The CYP1D subfamily of genes in mammals and other vertebrates. Mamm Genome 21:320-9 (2010) doi:10.1007/s00335-010-9263-9
Uno Y et al. CYP1D1, pseudogenized in human, is expressed and encodes a functional drug-metabolizing enzyme in cynomolgus monkey. Biochem Pharmacol 81:442-50 (2011) PMID:21070747 [CYP1D1]
